MNXR108573: [pyruvate kinase] phosphate phosphohydrolase

Reaction: 2 H(+) + [Pyruvate kinase] + phosphate = [Pyruvate kinase] phosphate + H2O
Mass and charge balanced.
Compounds:
- H(+) (MNXM1; mnx:PROTON), H, charge 1, SMILES [H+]
- [Pyruvate kinase] (MNXM96163; keggC:C02601), C4H6N2O3*2, charge 0, SMILES [*]NC(=O)[C@H](CO)NC([*])=O
- phosphate (MNXM9; chebi:43474), HO4P, charge -2, SMILES [H]OP(=O)([O-])[O-]
- [Pyruvate kinase] phosphate (MNXM93070; keggC:C03808), C4H7N2O6P*2, charge 0, SMILES [*]NC(=O)[C@H](COP(=O)(O)O)NC([*])=O
- H2O (WATER; mnx:WATER), H2O, charge 0, SMILES [H]O[H]
EC numbers: 3.1.3.49 ([pyruvate kinase]-phosphatase)

The same reaction in each source database:
- KEGG R03993 ([pyruvate kinase] phosphate phosphohydrolase): [Pyruvate kinase] phosphate + H2O <=> [Pyruvate kinase] + Orthophosphate
- ModelSEED rxn06550 ([Pyruvate kinase] phosphate phosphohydrolase; R03993): H2O + [Pyruvate kinase] phosphate = Phosphate + H+ + [Pyruvate kinase]
